DYNC2H1 (Homo sapiens): relations recorded in Comparative Toxicogenomics Database
Gene-to-gene relations here were derived automatically, often by joining two papers through a shared chemical. They need not mean that one gene acts on the other.

DYNC2H1 is affected by 2,2',4,4'-Tetrabromodiphenyl ether [PMID 31675489]; 2,4,6-tribromophenol [PMID 31675489]; 2,4-dibromophenyl 2,4,6-tribromophenyl ether [PMID 31675489]; 3,3',5,5'-tetrabromobisphenol A [PMID 31675489]; Aflatoxin B2 alpha [PMID 30157460]; CGP 52608 [PMID 28238834]; N(alpha)-methyl-L-tryptophan [PMID 31054353]; O-methyleugenol [PMID 32234424]; acrolein [PMID 32845096]; aflatoxin B1 [PMID 27153756]; aristolochic acid A [PMID 33212167]; benzo[a]pyrene [PMID 22316170, 27901495]; benzo[e]pyrene [PMID 30157460]; bisphenol A [PMID 29275510, 31601247, 31675489]; butanal [PMID 26079696]; cadmium atom [PMID 35301059]; clorgyline [PMID 19691856]; copper(II) sulfate [PMID 19549813]; crocidolite asbestos [PMID 25351596]; decabromodiphenyl ether [PMID 31675489]; doxorubicin [PMID 29803840]; fenfluramine [PMID 22140631]; methapyrilene [PMID 30157460]; methylmercury chloride [PMID 23103053, 28001369]; nickel atom [PMID 24768652, 25583101].
DYNC2H1 is affected by nickel sulfate [PMID 22714537]; ozone [PMID 32845096]; silicon dioxide [PMID 25351596]; sodium arsenite [PMID 17879257, 36209798]; trichostatin A [PMID 24935251]; valproic acid [PMID 25979313, 28001369]; vorinostat [PMID 27188386].
DYNC2H1 is in a complex with RORA.